Regulation of Androgen receptor activity

Organism: Homo sapiens
Source: NCI-Nature Pathway Interaction Database ar_tf_pathway

Outcomes:
- positive regulation of transcription: positive regulators: GATA2
- proteasomal ubiquitin-dependent protein catabolic process: positive regulators: MDM2
- proteasomal ubiquitin-dependent protein catabolic process: positive regulators: HDAC1
- proteasomal ubiquitin-dependent protein catabolic process: positive regulators: PIRH2 (RCHY1)
- cell proliferation: positive regulators: T-DHT/AR/RACK1/Src
- cell proliferation: positive regulators: Oct-1 (POU2F1)
- cell proliferation: positive regulators: AR/RACK1/Src
- cell proliferation: positive regulators: T-DHT/AR/TIF2 {form 2}
- cell proliferation: positive regulators: GATA2
- cell proliferation: inhibited by: FOXO1
- cell proliferation: positive regulators: BRM/BAF57
- cell proliferation: positive regulators: T-DHT/AR {form 1}

Steps (the source gives no order; links and order are inferred where one step's product is used by another):

1. Complex assembly
AR + T-DHT -> T-DHT/AR {form 1}
Compartment: cytoplasm
Catalyst: HDJ2 (DNAJA1)
Where:
  T-DHT = any of DHT, testosterone
  T-DHT/AR {form 1} = complex of AR, T-DHT
Evidence (PubMed): 10567371, 3353726
Leads to: step 2, step 35

2. Transport
T-DHT/AR {form 1} [cytoplasm] -> T-DHT/AR {form 1} [nucleus]
Inhibited by: PAT1 (APPBP2)
Evidence (PubMed): 1985913, 14729952
Leads to: step 19, step 20, step 13, step 21, step 22, step 23, step 16, step 15, step 17, step 24, step 25, step 45, step 26, step 27, step 28, step 37, step 29, step 18, step 30, step 31, step 3, step 32, step 33, step 42, step 34, cell proliferation

3. Complex assembly
TIF2 (NCOA2) + T-DHT/AR {form 1} [nucleus] -> T-DHT/AR/TIF2 {form 1} [nucleus]
Catalyst: PKN (PKN1)
Where:
  T-DHT/AR/TIF2 {form 1} = complex of AR, T-DHT, TIF2 (NCOA2)
Evidence (PubMed): 12514133, 8643509
Leads to: step 4, step 5

4.
T-DHT/AR/TIF2 {form 1} -> T-DHT/AR/TIF2 {form 2}
Compartment: nucleus
Catalyst: PCAF (KAT2B)
Where:
  T-DHT/AR/TIF2 {form 2} = complex of AR {N-acetylated L-lysine at 630, N-acetylated L-lysine at 632, N-acetylated L-lysine at 633}, T-DHT, TIF2 (NCOA2)
Evidence (PubMed): 10779504
Leads to: step 10, step 11, step 6, step 12, cell proliferation

5.
T-DHT/AR/TIF2 {form 1} -> T-DHT/AR/TIF2 {form 2}
Compartment: nucleus
Catalyst: Cbp/p300
Where:
  Cbp/p300 = any of p300 (EP300), CBP (CREBBP)
Evidence (PubMed): 10779504, 14612401
Leads to: step 10, step 11, step 6, step 12, cell proliferation

6. Complex assembly
CARM1 + T-DHT/AR/TIF2 {form 2} [nucleus] -> T-DHT/AR/TIF2/CARM1 [nucleus]
Where:
  T-DHT/AR/TIF2/CARM1 = complex of CARM1, AR {N-acetylated L-lysine at 630, N-acetylated L-lysine at 632, N-acetylated L-lysine at 633}, T-DHT, TIF2 (NCOA2)
Evidence (PubMed): 10381882
Leads to: step 43, step 7, step 8, step 9

7. Gene expression
Product: PSA (KLK3)
Positive regulators: G9A (EHMT2) | T-DHT/AR/TIF2/CARM1 [nucleus]
Evidence (PubMed): 16461774

8. Gene expression
Product: KLK2
Positive regulators: T-DHT/AR/TIF2/CARM1 [nucleus]
Evidence (PubMed): 16705743

9. Gene expression
Product: PSA (KLK3)
Positive regulators: T-DHT/AR/TIF2/CARM1 [nucleus]
Inhibited by: CEBPA
Evidence (PubMed): 16455820, 11931767, 16705743, 14612401

10. Gene expression
Product: PSA (KLK3)
Positive regulators: TIF1A (TRIM24) | T-DHT/AR/TIF2 {form 2} [nucleus]
Evidence (PubMed): 16322096

11. Gene expression
Product: PSA (KLK3)
Positive regulators: T-DHT/AR/TIF2 {form 2} [nucleus]
Inhibited by: Filamin A C-terminal fragment (FLNA)
Evidence (PubMed): 12682292

12.
T-DHT/AR/TIF2 {form 2} -> T-DHT/AR/TIF2 {inactive}
Compartment: nucleus
Catalyst: SIRT1
Where:
  T-DHT/AR/TIF2 {inactive} = complex of AR {N-acetylated L-lysine at 632, N-acetylated L-lysine at 633}, T-DHT, TIF2 (NCOA2)
Evidence (PubMed): 16923962

13. Complex assembly
T-DHT/AR {form 1} [nucleus] + TIP60 (KAT5) {active} -> T-DHT/AR/TIP60 [nucleus]
Where:
  T-DHT/AR/TIP60 = complex of TIP60 (KAT5) {active}, AR {N-acetylated L-lysine at 630, N-acetylated L-lysine at 632, N-acetylated L-lysine at 633}, T-DHT
Evidence (PubMed): 11994312, 11591700
Leads to: step 14

14. Gene expression
Product: PSA (KLK3)
Positive regulators: T-DHT/AR/TIP60 [nucleus]
Inhibited by: HDAC1 {sumoylated lysine at 444, sumoylated lysine at 476} | MDM2
Evidence (PubMed): 11994312, 10364196, 11591700

15. Transport
HDAC7 [cytoplasm] -> HDAC7 [nucleus]
Catalyst: T-DHT/AR {form 1} [nucleus]
Evidence (PubMed): 16860317
Leads to: step 16

16. Gene expression
Product: PSA (KLK3)
Positive regulators: T-DHT/AR {form 1} [nucleus]
Inhibited by: HDAC7 [nucleus]
Evidence (PubMed): 16860317

17. Gene expression
Product: SRG3 (SMARCC1)
Positive regulators: Src-1 (NCOA1) | SRG3 (SMARCC1) | T-DHT/AR {form 1} [nucleus]
Evidence (PubMed): 15923603
Leads to: step 18

18. Gene expression
Product: PSA (KLK3)
Positive regulators: Src-1 (NCOA1) | SRG3 (SMARCC1) | T-DHT/AR {form 1} [nucleus]
Evidence (PubMed): 15923603

19. Gene expression
Product: PSA (KLK3)
Positive regulators: T-DHT/AR {form 1} [nucleus]
Inhibited by: FOXO1
Evidence (PubMed): 16849544

20. Gene expression
Product: PSA (KLK3)
Positive regulators: T-DHT/AR {form 1} [nucleus]
Inhibited by: HOXB13
Evidence (PubMed): 15604291

21. Complex assembly
T-DHT/AR {form 1} + DAX-1 (NR0B1) -> T-DHT/AR/DAX-1 {inactive}
Compartment: nucleus
Where:
  T-DHT/AR/DAX-1 {inactive} = complex of AR, DAX-1 (NR0B1), T-DHT
Evidence (PubMed): 11875111

22. Gene expression
Product: TMPRSS2
Positive regulators: the process positive regulation of transcription | Oct-1 (POU2F1) | T-DHT/AR {form 1} [nucleus]
Evidence (PubMed): 17679089

23. Gene expression
Product: PSA (KLK3)
Positive regulators: T-DHT/AR {form 1} [nucleus]
Inhibited by: HBO1 (KAT7)
Evidence (PubMed): 10930412

24. Gene expression
Product: PSA (KLK3)
Positive regulators: T-DHT/AR {form 1} [nucleus] | Jun [nucleus]
Evidence (PubMed): 9211894

25. Gene expression
Product: PSA (KLK3)
Positive regulators: T-DHT/AR {form 1} [nucleus]
Inhibited by: TR2 (NR2C1)
Evidence (PubMed): 12949936

26. Complex assembly
HSP90 (HSP90AA1) + T-DHT/AR {form 1} [nucleus] -> T-DHT/AR/Hsp90 {inactive} [nucleus]
Where:
  T-DHT/AR/Hsp90 {inactive} = complex of HSP90 (HSP90AA1), AR, T-DHT
Evidence (PubMed): 1525041

27. Gene expression
Product: PSA (KLK3)
Positive regulators: T-DHT/AR {form 1} [nucleus]
Inhibited by: RXRs/9cRA
Where:
  RXRs/9cRA = complex of RXRs, 9cRA
  RXRs = any of Rxr beta short (RXRB), Rxr gamma (RXRG), Rxr beta long (RXRB), RXR alpha (RXRA)
Evidence (PubMed): 15650026

28. Gene expression
Product: PSA (KLK3)
Positive regulators: T-DHT/AR {form 1} [nucleus]
Inhibited by: TR4 (NR2C2)
Evidence (PubMed): 10611280

29. Gene expression
Product: PDE9A
Positive regulators: the process positive regulation of transcription | Oct-1 (POU2F1) | T-DHT/AR {form 1} [nucleus]
Evidence (PubMed): 17679089

30. Gene expression
Product: PSA (KLK3)
Positive regulators: the process positive regulation of transcription | T-DHT/AR {form 1} [nucleus] | Oct-1 (POU2F1)
Inhibited by: c-Rel
Evidence (PubMed): 17679089, 17011549

31. Gene expression
Product: PSA (KLK3)
Positive regulators: T-DHT/AR {form 1} [nucleus]
Inhibited by: SRY
Evidence (PubMed): 11585838

32. Gene expression
Product: PSA (KLK3)
Positive regulators: BRM/BAF57 | hZIMP7 (ZMIZ2) | T-DHT/AR {form 1} [nucleus]
Where:
  BRM/BAF57 = complex of BAF57 (SMARCE1), BRM (SMARCA2)
Evidence (PubMed): 16051670, 15743818

33. Gene expression
Product: PSA (KLK3)
Positive regulators: T-DHT/AR {form 1} [nucleus] | EGR1
Evidence (PubMed): 12890669

34. Complex assembly
Inputs: T-DHT/AR {form 1}
Compartment: nucleus

35. Complex assembly
DAX-1 (NR0B1) + T-DHT/AR {form 1} -> T-DHT/AR/DAX-1 {inactive}
Compartment: cytoplasm
Evidence (PubMed): 11875111

36.
Jnk1 (MAPK8) -> Jnk1 (MAPK8) {active, O-phospho-L-threonine at 183, O4'-phospho-L-tyrosine at 185}
Catalyst: MKK4 (MAP2K4) {active, O-phospho-L-serine at 257, O-phospho-L-threonine at 261} [cytoplasm]
Evidence (PubMed): 16282370
Leads to: step 37, cell proliferation

37. Complex assembly
T-DHT/AR {form 1} -> AR {O-phospho-L-serine at 650} + T-DHT
Compartment: nucleus
Catalyst: Jnk1 (MAPK8) {active, O-phospho-L-threonine at 183, O4'-phospho-L-tyrosine at 185}
Evidence (PubMed): 16282370
Leads to: step 46

38.
Src -> Src {active, O4'-phospho-L-tyrosine at 419}
Catalyst: T-DHT [cytoplasm]
Evidence (PubMed): 17108144
Leads to: step 39, step 42

39. Complex assembly
AR [cytoplasm] + RACK1 + Src {active, O4'-phospho-L-tyrosine at 419} -> AR/RACK1/Src [nucleus]
Positive regulators: the process epidermal growth factor receptor activity
Where:
  AR/RACK1/Src = complex of Src {active, O4'-phospho-L-tyrosine at 419}, AR {O4'-phospho-L-tyrosine at 534}, RACK1
Evidence (PubMed): 17045208, 17108144
Leads to: step 40, step 41, cell proliferation

40. Gene expression
Product: PSA (KLK3)
Positive regulators: AR/RACK1/Src [nucleus]
Evidence (PubMed): 17045208

41. Gene expression
Product: KLK2
Positive regulators: AR/RACK1/Src [nucleus]
Evidence (PubMed): 17045208

42. Complex assembly
RACK1 + T-DHT/AR {form 1} [nucleus] + Src {active, O4'-phospho-L-tyrosine at 419} -> T-DHT/AR/RACK1/Src [nucleus]
Where:
  T-DHT/AR/RACK1/Src = complex of Src {active, O4'-phospho-L-tyrosine at 419}, AR {O4'-phospho-L-tyrosine at 534}, RACK1, T-DHT
Evidence (PubMed): 17108144
Leads to: step 43, cell proliferation

43. Gene expression
Product: PSA (KLK3)
Positive regulators: T-DHT/AR/TIF2/CARM1 [nucleus]
Inhibited by: T-DHT/AR/RACK1/Src [nucleus]
Evidence (PubMed): 11931767, 16705743, 14612401, 17108144

44.
p38 alpha (MAPK14) -> p38 alpha (MAPK14) {active, O-phospho-L-threonine at 180, O4'-phospho-L-tyrosine at 182}
Catalyst: MKK6 (MAP2K6) {active, O-phospho-L-serine at 207, O-phospho-L-threonine at 211}
Evidence (PubMed): 16282370
Leads to: step 45, cell proliferation

45. Complex assembly
T-DHT/AR {form 1} -> AR {O-phospho-L-serine at 650} + T-DHT
Compartment: nucleus
Catalyst: p38 alpha (MAPK14) {active, O-phospho-L-threonine at 180, O4'-phospho-L-tyrosine at 182}
Evidence (PubMed): 16282370
Leads to: step 46

46. Transport with reaction
AR {O-phospho-L-serine at 650} [nucleus] -> AR {inactive, O-phospho-L-serine at 650} [cytoplasm]
Evidence (PubMed): 16282370

47. Transport
AR [cytoplasm] -> AR [nucleus]
Leads to: step 48, step 49

48. Gene expression
Product: PSA (KLK3)
Positive regulators: PDEF (SPDEF) | AR [nucleus]
Evidence (PubMed): 10625666

49. Complex assembly
GR (NR3C1) + AR [nucleus] -> AR/GR {inactive} [nucleus]
Where:
  AR/GR {inactive} = complex of GR (NR3C1), AR
Evidence (PubMed): 9162033

50.
HDAC1 {sumoylated lysine at 444, sumoylated lysine at 476} -> HDAC1 {inactive}
Catalyst: SENP1
Evidence (PubMed): 15199155

51.
AR -> AR {inactive, phosphorylated residue}
Compartment: cytoplasm
Catalyst: GSK3beta {active, O4'-phospho-L-tyrosine at 216}
Evidence (PubMed): 14985354

Members (54): APPBP2, AR, CARM1, CEBPA, CREBBP, DNAJA1, EGR1, EHMT2, EP300, FLNA, FOXO1, GATA2, GSK3B, HDAC1, HDAC7, HOXB13, HSP90AA1, JUN, KAT2B, KAT5, KAT7, KLK2, KLK3, MAP2K4, MAP2K6, MAPK14, MAPK8, MDM2, NCOA1, NCOA2, NR0B1, NR2C1, NR2C2, NR3C1, PDE9A, PKN1, POU2F1, RACK1, RCHY1, REL, RXRA, RXRB, RXRG, SENP1, SIRT1, SMARCA2, SMARCC1, SMARCE1, SPDEF, SRC, SRY, TMPRSS2, TRIM24, ZMIZ2